MNXR99454: Fatty acid electroneutral transport

Reaction: (5Z,8Z,11Z,14Z)-eicosatetraenoate (MNXM1107770) [side 1] + Na(+) (MNXM27) [side 1] = (5Z,8Z,11Z,14Z)-eicosatetraenoate (MNXM1107770) [side 2] + Na(+) (MNXM27) [side 2]
Mass and charge balanced. Transport between compartments.
Compounds:
- (5Z,8Z,11Z,14Z)-eicosatetraenoate (MNXM1107770; chebi:32395), C20H31O2, charge -1, SMILES CCCCC/C=C\C/C=C\C/C=C\C/C=C\CCCC(=O)[O-]
- Na(+) (MNXM27; chebi:29101), Na, charge 1, SMILES [Na+]

The same reaction in each source database:
- BiGG FATP5t (Fatty acid electroneutral transport): Sodium [extracellular] + Arachidonic acid [extracellular] = Sodium [cytosol] + Arachidonic acid [cytosol]
- VMH FATP5t: Sodium [cytosol] + arachidonate [cytosol] => Sodium [extracellular] + arachidonate [extracellular]
